IFNB expression: focusing on the role of its promoter and transcription regulators
Regulation of IFNβ expression: focusing on the role of its promoter and transcription regulators. Jiqiang Fan, et al. Front Microbiol. 2023;14:1158777. PMC10309559, F2

The signal pathway regulatory network of IFNβ. (A) NF-κB pathway and MAPK pathway When stimulated, TLRs recruited myeloid differentiation primary reactive protein 88 (MyD88) and IL-1 receptor-related kinases (IRAKs), and then bound tumor necrosis factor (TNF) receptor-related factor 6 (TRAF6) to promote phosphorylation and polyubiquitination to activate TAK1. On the one hand, through ubiquitination, TAK1 binds to the catalytic subunits IKKα, IKKβ and regulatory subunits NEMO of the IKK complex, and finally forms two NF-кB heterodimers p50: RelA and p50: cRel into the nucleus to participate in gene expression. TAK1 activates MAPK kinase family members (MKKs) to produce c-Jun, c-Fos and CREB through AMPK pathway, and then forms polymeric complexes that bind to the promoter region to regulate the expression of IFNβ (; ). (B) MAVS-RIG pathway When the stimulus signal is detected, the conformation of RNA sensor RIG-I and MDA5 change to release the signal domain CARD. MAVS form MAVS complex with CARD in coordination with LPG2, which can cause the cascade reaction of TBK1/IRFs and also increases the activation of NF-кB to promote IFNβ expression (; ). (C) cGAS-STING pathway When recognizing DNA, cGAS catalyzes the reaction of adenosine triphosphate (ATP) and guanosine triphosphate (GTP) to form GMP-AMP (cGAMP). cGAMP binds to STING as a second messenger, causing STING to be palmitoacylated at two cysteine residues (Cys88 and Cys91), while recruiting TBK1 to form a complex. This complex triggers the phosphorylation and dimerization of IRF3, which then enters the nucleus to promote IFNβ production (; ). (D) JAK–STAT pathway The combination of parathine IFNβ and receptor IFNΑR leads to recruitment of STAT1 and STAT2 by JAK, which phosphorylates Tyr701 of STAT1 and Tyr690 of STAT2 to form heterodimers that interact with IRF9 to form the trimer complex ISGF3. ISGF3 can increase IFNβ expression through transcription factors such as IRF3/7 in a positive feedback way (; ).

Candidate Homo sapiens genes, from OCR of the figure and alias matching: MKKS, TRAF6, MYD88, MAVS, 108348016, TBK1, CGAS, STAT2, STAT1
